Possible Homo sapiens genes, matched automatically to the figure's text: TF, STEAP3, FTL, SLC3A2, SLC7A11, FTH1, LOX, NCOA2, GPX4, LPCAT3, ACSL4
Possible Mus musculus genes, matched automatically to the figure's text: Steap3, Slc3a2, Slc7a11, Fth1, Lox, Ncoa2, Gpx4, Lpcat3, Acsl4

Caption: Regulation pathways in ferroptosis. There are three main metabolic pathways related to ferroptosis, iron metabolism, lipid metabolism and amino acid metabolism. The first two metabolites mainly promote the occurrence of ferroptosis, while the metabolites of amino acids (taking cysteine as an example) mainly play a role in resisting material peroxidation and ferroptosis. Fe3+ enters the cell through transferrin receptor 1 (TFR1) and is reduced to Fe2+ in lysosome. After entering the free iron pool, it can promote the formation and destruction of lipid peroxides, and hinder the removal of iron (including synthase, expelling and binding to ferritin storage) can lead to the overload of free iron. In addition, lipid peroxidation products are affected by Acyl-CoA synthetase long-chain family member 4 (ACSL4), lysophosphatidylcholine acyltransferase 3 (LPCAT3), Arachidonic acid lipoxygenases (ALOXS) and other enzymes, and are also catalyzed by Fe2+ Fenton reaction. Lipid peroxides produced have a central position in the process of ferroptosis. As a representative of antioxidant capacity, cysteine metabolic pathway can reduce lipid peroxides by Reduced glutathione (GSH). The coordination of the three maintain the stability of the internal environment, and the collapse of the balance will lead to the cascade reaction of ferroptosis.
Paper: The Organelle-Specific Regulations and Epigenetic Regulators in Ferroptosis. Yixuan Zhang, et al. Front Pharmacol. 2022;13:905501. PMC9247141, F1
Pathway figure: Organelle-Specific Regulations and Epigenetic Regulators in Ferroptosis
